Lipopolysaccharide biosynthesis in Parvibaculum lavamentivorans (strain DS-1 / DSM 13023 / NCIMB 13966)

Class: Bacterial outer membrane biogenesis

Member: 3-deoxy-manno-octulosonate cytidylyltransferase, gene kdsB (Plav_0251), UniProt A7HPP1, EC 2.7.7.38
  3-deoxy-alpha-D-manno-oct-2-ulosonate + CTP = CMP-3-deoxy-beta-D-manno-octulosonate + diphosphate [RHEA:23448]
  Location: Cytoplasm
  Function: Activates KDO (a required 8-carbon sugar) for incorporation into bacterial lipopolysaccharide in Gram-negative bacteria.
  Evidence for the pathway: by sequence model
